Pathway figure: Network Pharmacology and Molecular Docking Study of Zhishi-Baizhu Herb Pair in the Treatment of Gastric Cancer
Paper: Network Pharmacology and Molecular Docking Study of Zhishi-Baizhu Herb Pair in the Treatment of Gastric Cancer. Ying Qu, et al. Evid Based Complement Alternat Med. 2021;2021:2311486. PMC8660205, F6
Automatic matches of the figure's words to Homo sapiens gene names (unchecked): TAL1, CD19, PCLO, PTEN, CD37, TSC2, BAD, MDM2, GAL, MYB, RBL2, PLN, CYC1, APP
Automatic matches of the figure's words to Mus musculus gene names (unchecked): Tol1, Tal1, Cd19, da, Pten, pl, sch, Tal, Cd37, tch, ap, Tsc2, Bad, Mdm2, Gal, tor, Myb, Rbl2, Fasl, Pln, Cycl, Cyc1, App

Caption: (a) Results of KEGG enrichment analysis (top 20). (b) KEGG pathway analysis of PI3K-Akt signaling pathway of the Zhishi-Baizhu herb pair in the regulation of gastric cancer. Red rectangles represent the targets of regulation roles. (c) KEGG pathway analysis of the PI3K-Akt signaling pathway of the Zhishi-Baizhu herb pair in the regulation of gastric cancer. Green rectangles represent the targets of potential roles. (d) KEGG pathway analysis of IL-17 signaling pathway of Zhishi-Baizhu herb pair in the regulation of gastric cancer. Red rectangles represent the targets of regulation roles. (e) KEGG pathway analysis of IL-17 signaling pathway of Zhishi-Baizhu herb pair in the regulation of gastric cancer. Green rectangles represent the targets of potential roles.
